Curated chemical-gene interactions, Comparative Toxicogenomics Database
Organism: Mus musculus

The compound results in increased expression of mRNA:
- Sult2a1, Ugt1a1, Ugt1a10, Ugt2b1 (PMID 26772156)

The compound results in decreased activity of protein:
- Cyp2e1 (PMID 26772156)

The compound affects the localization of protein:
- Nfe2l2 (PMID 26772156)

Interactions in context:
- the compound inhibits the reaction [Acetaminophen results in decreased activity of CYP2E1 protein] (PMID 26772156)
- the compound inhibits the reaction [Acetaminophen results in increased activity of GPT protein] (PMID 26772156)
- the compound inhibits the reaction [TNF protein results in increased phosphorylation of MAPK1 protein] (PMID 30125551)
- the compound inhibits the reaction [TNF protein results in increased phosphorylation of MAPK3 protein] (PMID 30125551)
- the compound inhibits the reaction [TNF protein results in increased phosphorylation of and results in increased degradation of NFKBIA protein] (PMID 30125551)
- the compound inhibits the reaction [TNF protein results in increased phosphorylation of RELA protein] (PMID 30125551)
- the compound inhibits the reaction [Acetaminophen results in decreased expression of SULT1A1 mRNA] (PMID 26772156)
- the compound inhibits the reaction [Acetaminophen results in decreased expression of SULT2A1 mRNA] (PMID 26772156)
- the compound inhibits the reaction [TNF protein results in increased expression of TNFRSF1A protein] (PMID 30125551)
- the compound inhibits the reaction [TNF protein results in increased expression of VCAM1 mRNA] (PMID 30125551)
- the compound inhibits the reaction [TNF protein results in increased expression of VCAM1 protein] (PMID 30125551)
- the compound inhibits the reaction [Acetaminophen results in decreased expression of UGT1A1 mRNA] (PMID 26772156)
- the compound inhibits the reaction [Acetaminophen results in decreased expression of UGT1A10 mRNA] (PMID 26772156)
- the compound inhibits the reaction [Acetaminophen results in decreased expression of UGT1A6 mRNA] (PMID 26772156)
- the compound inhibits the reaction [Acetaminophen results in decreased expression of UGT2B1 mRNA] (PMID 26772156)

Effects on cell and tissue processes:
- the compound inhibits the reaction [Acetaminophen results in decreased aryl sulfotransferase activity], in Liver (PMID 26772156)
- the compound results in increased aryl sulfotransferase activity, in Liver (PMID 26772156)
- the compound inhibits the reaction [Acetaminophen results in decreased glutathione biosynthetic process], in Liver (PMID 26772156)
- the compound inhibits the reaction [Acetaminophen results in decreased glutathione peroxidase activity], in Liver (PMID 26772156)
- the compound inhibits the reaction [TNF protein results in increased leukocyte adhesion to vascular endothelial cell], in Cell Line (PMID 30125551)
- the compound inhibits the reaction [Acetaminophen results in increased lipid catabolic process], in Liver (PMID 26772156)
- the compound inhibits the reaction [TNF protein results in increased lipid catabolic process], in Muscle, Smooth, Vascular, Cell Line (PMID 30125551)
- the compound inhibits the reaction [Acetaminophen results in increased protein modification process], in Liver (PMID 26772156)
- the compound inhibits the reaction [Acetaminophen results in decreased superoxide dismutase activity], in Liver (PMID 26772156)

Compound: hyperoside (MeSH C021304)
